Pathway figure: Biosynthetic pathway of phytoene-based C40 carotenoid backbones
Paper: Canthaxanthin, a Red-Hot Carotenoid: Applications, Synthesis, and Biosynthetic Evolution. Bárbara A. Rebelo, et al. Plants (Basel). 2020 Aug;9(8):1039. PMC7463686, F1

Caption: Biosynthetic pathway of phytoene-based C40 carotenoid backbones. Arrows indicate each catalyzed reaction, and enzymes are indicated in blue.
